Reaction: 2 N-acetyl-beta-D-glucosamine (MNXM2138) = Chitin (MNXM46301) + H2O (WATER)
Not balanced or not checked.

The same reaction in each source database:
- ModelSEED: H2O + Chitin = 2 N-Acetyl-beta-D-glucosamine

Names: R06141; beta-N-acetylhexosaminidase
EC numbers: 3.2.1.52 (beta-N-acetylhexosaminidase)
Source identifiers: ModelSEED rxn35564
MetaNetX MNXR180964
